MIR450A1 (Homo sapiens): relations recorded in Comparative Toxicogenomics Database

MIR450A1 is affected by benzo[a]pyrene [PMID 27901495]; formaldehyde [PMID 21147603].